A lipid-related gene of Danio rerio (LIPID MAPS Proteome Database).

Similarity: Belongs to the short-chain dehydrogenases/reductases (SDR) family.
GO function: steroid dehydrogenase activity (ISS)
GO process: oxidation-reduction process (ISS)
Domains: Glucose/ribitol dehydrogenase; NAD(P)-binding domain; Short-chain dehydrogenase/reductase SDR; Short-chain dehydrogenase/reductase, conserved site

The entry described above is hsd17b2, hydroxysteroid (17-beta) dehydrogenase 2 (Danio rerio).